Phosphatidylethanolamine biosynthesis in Rickettsia rickettsii (strain Iowa)

Class: Phospholipid metabolism

Sub-pathway: phosphatidylethanolamine from CDP-diacylglycerol
Step 2 of 2: Phosphatidylserine decarboxylase proenzyme, gene psd (RrIowa_0393), UniProt B0BWR2, EC 4.1.1.65
  a 1,2-diacyl-sn-glycero-3-phospho-L-serine + H(+) = a 1,2-diacyl-sn-glycero-3-phosphoethanolamine + CO2 [RHEA:20828]
  Cofactors: pyruvate
  Location: Cell membrane; Peripheral membrane protein
  Evidence for the pathway: by sequence model
